Pathway: L-threonine degradation via oxydo-reductase pathway
Organism: Francisella philomiragia subsp. philomiragia (strain ATCC 25017 / CCUG 19701 / FSC 153 / O#319-036)

Class: Amino-acid degradation

Sub-pathway: glycine from L-threonine
Step 1 of 2: L-threonine 3-dehydrogenase, gene tdh (Fphi_0217), UniProt B0TYR8, EC 1.1.1.103
  L-threonine + NAD(+) = (2S)-2-amino-3-oxobutanoate + NADH + H(+) [RHEA:13161]
  Cofactors: Zn(2+)
  Location: Cytoplasm
  Function: Catalyzes the NAD(+)-dependent oxidation of L-threonine to 2-amino-3-ketobutyrate.
  Evidence for the pathway: by sequence model
